Automatic matches of the figure's words to Homo sapiens gene names (unchecked): MTOR, S100A7, ILF2, GAS5, CASC9, SOX2, EGFR

Caption: The regulatory function of oncogenic and tumor suppressor long non-coding RNAs in PI3K/AKT/mTOR signaling pathway in the pathogenesis of esophageal cancer. EMT, epithelial-mesenchymal transition; ESCC, esophageal squamous cell carcinoma; JAB1 Protein, c-Jun activation domain-binding protein 1; LAMC2, Laminin γ2 chain; miR-133b, microRNA-133b; miR-877-3p, microRNA-877-3p; P, phosphorylation; PI3K/AKT/mTOR, phosphatidylinositol 3-kinase/protein kinase B/mammalian target of rapamycin; PMEP, pemetrexed; SOX2, Sex-determining region Y box 2; TWIST, Twist-related protein
Paper: Current advances in the functional role of long non-coding RNAs in the oncogenesis and metastasis of esophageal squamous cell carcinoma: a narrative review. Haitao Wei, et al. Transl Cancer Res. 2025 Mar 27;14(3). PMC11985188, F2
Pathway figure: Regulatory function of oncogenic and tumor suppressor long non-coding RNAs in PI3K/AKT/mTOR signaling pathway in the pathogenesis of esophageal cancer
